MNXR143058: Exchange reaction for psyllium

Reaction: Psyllium (MNXM163567) [side 1] = Psyllium (MNXM163567) [side 2]
Mass and charge balanced. Transport between compartments.

The same reaction in each source database:
- BiGG EX_psyl_e (Exchange reaction for psyllium): Psyllium [model boundary] = Psyllium [extracellular]
